A KEGG ortholog group

Diseases:
Congenital myasthenic syndrome (H00770)
Fetal akinesia deformation sequence (H00987)

Functional classification:
KEGG Orthology (KO) > Brite Hierarchies > Protein families: signaling and cellular processes > Domain-containing proteins not elsewhere classified
Domain-containing proteins not elsewhere classified > Other domain-containing proteins > Tetratricopeptide repeat-containing proteins

This ortholog is receptor-associated protein of the synapse.
KEGG ortholog K24924
Symbol: RAPSN

Genes in model organisms:
Homo sapiens (human): RAPSN
Mus musculus (house mouse): Rapsn
Drosophila melanogaster (fruit fly): CG1909
Caenorhabditis elegans (nematode): rpy-1
Rattus norvegicus (rat): Rapsn
Danio rerio (zebrafish): rapsn

Cross-references:
GO: 0033130

References:
Buckel A et al. Cloning of cDNA encoding human rapsyn and mapping of the RAPSN gene locus to chromosome 11p11.2-p11.1. Genomics 35:613-6 (1996) PMID:8812503
